Glycerol degradation via glycerol kinase pathway in Streptococcus pneumoniae (strain P1031)

Class: Polyol metabolism

Sub-pathway: sn-glycerol 3-phosphate from glycerol
Step 1 of 1: Glycerol kinase, gene glpK (SPP_2237), UniProt C1CNF8, EC 2.7.1.30
  glycerol + ATP = sn-glycerol 3-phosphate + ADP + H(+) [RHEA:21644]
  Regulation: Activated by phosphorylation and inhibited by fructose 1,6-bisphosphate (FBP).
  Function: Key enzyme in the regulation of glycerol uptake and metabolism. Catalyzes the phosphorylation of glycerol to yield sn-glycerol 3-phosphate.
  Evidence for the pathway: by sequence model
